EC 2.1.1.107: uroporphyrinogen-III C-methyltransferase

Reaction catalysed:
- uroporphyrinogen III + 2 S-adenosyl-L-methionine = precorrin-2 + 2 S-adenosyl-L-homocysteine + H(+)
Other names: adenosylmethionine-uroporphyrinogen III methyltransferase; S-adenosyl-L-methionine-dependent uroporphyrinogen III methylase; SUMT; urogen III methylase; uroporphyrin-III C-methyltransferase; uroporphyrinogen III methylase; uroporphyrinogen-III methylase; uroporphyrinogen-III methyltransferase; uroporphyrinogen methyltransferase
Comments:
- This enzyme catalyzes two sequential methylation reactions, the first forming precorrin-1 and the second leading to the formation of precorrin-2.
- It is the first of three steps leading to the formation of siroheme from uroporphyrinogen III.
- The second step involves an NAD(+)-dependent dehydrogenation to form sirohydrochlorin from precorrin-2 (EC 1.3.1.76) and the third step involves the chelation of Fe(2+) to sirohydrochlorin to form siroheme (EC 4.99.1.4).
- In Saccharomyces cerevisiae, the last two steps are carried out by a single bifunctional enzyme, Met8p.
- In some bacteria, steps 1-3 are catalyzed by a single multifunctional protein called CysG, whereas in Bacillus megaterium, three separate enzymes carry out each of the steps, with SirA being responsible for the above reaction.
- Also involved in the biosynthesis of cobalamin.
Class: Transferases (EC 2.-.-.-) > Transferring one-carbon groups (EC 2.1.-.-) > Methyltransferases (EC 2.1.1.-)
Rhea reactions: uroporphyrinogen III + 2 S-adenosyl-L-methionine = precorrin-2 + 2 S-adenosyl-L-homocysteine + H(+) (RHEA:32459)
Pathways recorded on its proteins:
- Porphyrin-containing compound metabolism; siroheme biosynthesis; precorrin-2 from uroporphyrinogen III (153)
- Cofactor biosynthesis; adenosylcobalamin biosynthesis; precorrin-2 from uroporphyrinogen III (152)
- Cofactor biosynthesis; adenosylcobalamin biosynthesis; sirohydrochlorin from precorrin-2 (141)
- Porphyrin-containing compound metabolism; siroheme biosynthesis; siroheme from sirohydrochlorin (141)
- Porphyrin-containing compound metabolism; siroheme biosynthesis; sirohydrochlorin from precorrin-2 (141)

Swiss-Prot proteins (158 in 143 organisms):
- Acinetobacter baylyi (strain ATCC 33305 / BD413 / ADP1): cysG (Q6F8G6)
- Actinobacillus pleuropneumoniae serotype 3 (strain JL03): cysG (B0BTC2)
- Actinobacillus pleuropneumoniae serotype 7 (strain AP76): cysG (B3GZA0)
- Actinobacillus succinogenes (strain ATCC 55618 / DSM 22257 / CCUG 43843 / 130Z): cysG (A6VPZ6)
- Aeromonas hydrophila subsp. hydrophila (strain ATCC 7966 / DSM 30187 / BCRC 13018 / CCUG 14551 / JCM 1027 / KCTC 2358 / NCIMB 9240 / NCTC 8049): cysG1 (A0KLD7), cysG2 (A0KP37), cysG3 (A0KQJ4)
- Aeromonas salmonicida (strain A449): cysG1 (A4SHL4), cysG2 (A4SRH0)
- Alcanivorax borkumensis (strain ATCC 700651 / DSM 11573 / NCIMB 13689 / SK2): cysG (Q0VQ05)
- Alkalilimnicola ehrlichii (strain ATCC BAA-1101 / DSM 17681 / MLHE-1): cysG (Q0A812)
- Arabidopsis thaliana (Mouse-ear cress): UPM1 (Q42606)
- Azotobacter vinelandii (strain DJ / ATCC BAA-1303): cysG (C1DKY7)
- Bacillus subtilis (strain 168): nasF (P42437), sumT (O34744)
- Baumannia cicadellinicola subsp. Homalodisca coagulata: cysG (Q1LTP4)
- Blochmanniella floridana: cysG (Q7VQG9)
- Blochmanniella pennsylvanica (strain BPEN): cysG (Q493N1)
- Bordetella avium (strain 197N): cysG (Q2KWB0)
- Bordetella bronchiseptica (strain ATCC BAA-588 / NCTC 13252 / RB50) (Alcaligenes bronchisepticus): cysG (Q7WMM4)
- Bordetella parapertussis (strain 12822 / ATCC BAA-587 / NCTC 13253): cysG (Q7WB57)
- Bordetella pertussis (strain Tohama I / ATCC BAA-589 / NCTC 13251): cysG (Q7VZ77)
- Bordetella petrii (strain ATCC BAA-461 / DSM 12804 / CCUG 43448 / CIP 107267 / Se-1111R): cysG (A9HZV6)
- Buchnera aphidicola subsp. Acyrthosiphon pisum (strain APS) (Acyrthosiphon pisum symbiotic bacterium): cysG (P57500)
- Chromobacterium violaceum (strain ATCC 12472 / DSM 30191 / JCM 1249 / CCUG 213 / NBRC 12614 / NCIMB 9131 / NCTC 9757 / MK): cysG (Q7NZV7)
- Citrobacter koseri (strain ATCC BAA-895 / CDC 4225-83 / SGSC4696): cysG (A8AQS4)
- Cronobacter sakazakii (strain ATCC BAA-894) (Enterobacter sakazakii): cysG1 (A7MJ67), cysG2 (A7MKK9)
- Cyanidium caldarium (Red alga): cobA (O19889)
- Ectopseudomonas mendocina (strain ymp) (Pseudomonas mendocina): cysG (A4XUX3)
- Edwardsiella ictaluri (strain 93-146): cysG (C5BGP8)
- Enterobacter sp. (strain 638): cysG (A4WFH1)
- Escherichia coli (strain 55989 / EAEC): cysG (B7L4P2)
- Escherichia coli (strain ATCC 8739 / DSM 1576 / NBRC 3972 / NCIMB 8545 / WDCM 00012 / Crooks): cysG (B1IP96)
- Escherichia coli (strain K12 / DH10B): cysG (B1X716)
- Escherichia coli (strain K12 / MC4100 / BW2952): cysG (C4ZUM4)
- Escherichia coli (strain K12): cysG (P0AEA8)
- Escherichia coli (strain SE11): cysG (B6I2S7)
- Escherichia coli (strain SMS-3-5 / SECEC): cysG (B1LHG9)
- Escherichia coli (strain UTI89 / UPEC): cysG (Q1R5R3)
- Escherichia coli O127:H6 (strain E2348/69 / EPEC): cysG (B7UK79)
- Escherichia coli O139:H28 (strain E24377A / ETEC): cysG (A7ZSP4)
- Escherichia coli O157:H7: cysG (P0AEA9)
- Escherichia coli O157:H7 (strain EC4115 / EHEC): cysG (B5YTS6)
- Escherichia coli O17:K52:H18 (strain UMN026 / ExPEC): cysG (B7NDX8)
- Escherichia coli O1:K1 / APEC: cysG (A1AGQ2)
- Escherichia coli O45:K1 (strain S88 / ExPEC): cysG (B7MCY5)
- Escherichia coli O6:H1 (strain CFT073 / ATCC 700928 / UPEC): cysG (Q8FCW8)
- Escherichia coli O6:K15:H31 (strain 536 / UPEC): cysG (Q0TC92)
- Escherichia coli O7:K1 (strain IAI39 / ExPEC): cysG (B7NMD7)
- Escherichia coli O8 (strain IAI1): cysG (B7M1S1)
- Escherichia coli O81 (strain ED1a): cysG (B7N1F1)
- Escherichia coli O9:H4 (strain HS): cysG (A8A5H5)
- Escherichia fergusonii (strain ATCC 35469 / DSM 13698 / CCUG 18766 / IAM 14443 / JCM 21226 / LMG 7866 / NBRC 102419 / NCTC 12128 / CDC 0568-73): cysG (B7LS75)
- Gluconacetobacter diazotrophicus (strain ATCC 49037 / DSM 5601 / CCUG 37298 / CIP 103539 / LMG 7603 / PAl5): cysG (A9H259)
- Gluconobacter oxydans (strain 621H) (Gluconobacter suboxydans): cysG (Q5FP95)
- Hahella chejuensis (strain KCTC 2396): cysG (Q2SJB7)
- Halorhodospira halophila (strain DSM 244 / SL1) (Ectothiorhodospira halophila (strain DSM 244 / SL1)): cysG1 (A1WWP8), cysG2 (A1WYD5)
- Hydrogenovibrio crunogenus (strain DSM 25203 / XCL-2) (Thiomicrospira crunogena): cysG (Q31GG8)
- Klebsiella pneumoniae subsp. pneumoniae (strain ATCC 700721 / MGH 78578): cysG1 (A6TD45), cysG2 (A6TF07)
- Mannheimia succiniciproducens (strain KCTC 0769BP / MBEL55E): cysG (Q65T49)
- Methanobacterium ivanovii: cobA (P29564)
- Methanocaldococcus jannaschii (strain ATCC 43067 / DSM 2661 / JAL-1 / JCM 10045 / NBRC 100440) (Methanococcus jannaschii): cobA (Q58375)
- Methanosarcina barkeri (strain Fusaro / DSM 804): Mbar_A1791 (Q46BL0)
- Methylobacillus flagellatus (strain ATCC 51484 / DSM 6875 / VKM B-1610 / KT): cysG (Q1H3L5)
- Methylococcus capsulatus (strain ATCC 33009 / NCIMB 11132 / Bath): cysG (Q606C9)
- Neisseria meningitidis serogroup A / serotype 4A (strain DSM 15465 / Z2491): cysG (P57001)
- Neisseria meningitidis serogroup B (strain ATCC BAA-335 / MC58): cysG (P95370)
- Neisseria meningitidis serogroup C (strain 053442): cysG (A9LZ77)
- Neisseria meningitidis serogroup C / serotype 2a (strain ATCC 700532 / DSM 15464 / FAM18): cysG (A1KU10)
- Nitrosococcus oceani (strain ATCC 19707 / BCRC 17464 / JCM 30415 / NCIMB 11848 / C-107): cysG (Q3JCS0)
- Nitrosomonas europaea (strain ATCC 19718 / CIP 103999 / KCTC 2705 / NBRC 14298): cysG (Q820Q4)
- Nitrosomonas eutropha (strain DSM 101675 / C91 / Nm57): cysG (Q0AHC1)
- Nitrosospira multiformis (strain ATCC 25196 / NCIMB 11849 / C 71): cysG (Q2Y6L7)
- Paracoccus denitrificans (strain Pd 1222): nirE (Q51701)
- Pectobacterium atrosepticum (strain SCRI 1043 / ATCC BAA-672) (Erwinia carotovora subsp. atroseptica): cysG1 (Q6D1A4), cysG2 (Q6CZS0)
- Photobacterium profundum (strain SS9): cysG (Q6LM67)
- Photorhabdus laumondii subsp. laumondii (strain DSM 15139 / CIP 105565 / TT01) (Photorhabdus luminescens subsp. laumondii): cysG (Q7N8L2)
- Priestia megaterium (Bacillus megaterium): cobA (P29928)
- Pseudoalteromonas atlantica (strain T6c / ATCC BAA-1087): cysG (Q15YU1)
- Pseudoalteromonas translucida (strain TAC 125): cysG (Q3ILQ9)
- Pseudomonas aeruginosa (strain ATCC 15692 / DSM 22644 / CIP 104116 / JCM 14847 / LMG 12228 / 1C / PRS 101 / PAO1): cysG (Q9I0M7), cobA (Q9I2W4)
- Pseudomonas aeruginosa (strain LESB58): cysG (B7UW11)
- Pseudomonas aeruginosa (strain UCBPP-PA14): cysG (Q02NA3)
- Pseudomonas entomophila (strain DSM 28517 / CCUG 61470 / CECT 7985 / L48): cysG (Q1IBC9)
- Pseudomonas fluorescens: cobA (P37725)
- Pseudomonas fluorescens (strain ATCC BAA-477 / NRRL B-23932 / Pf-5): cysG (Q4K9V8)
- Pseudomonas fluorescens (strain Pf0-1): cysG (Q3KA85)
- Pseudomonas fluorescens (strain SBW25): cysG (C3JY53)
- Pseudomonas paraeruginosa (strain DSM 24068 / PA7) (Pseudomonas aeruginosa (strain PA7)): cysG (A6V4H6)
- Pseudomonas putida (strain ATCC 47054 / DSM 6125 / CFBP 8728 / NCIMB 11950 / KT2440): cysG (Q88FT3)
- Pseudomonas putida (strain ATCC 700007 / DSM 6899 / JCM 31910 / BCRC 17059 / LMG 24140 / F1): cysG (A5W1H7)
- Pseudomonas putida (strain W619): cysG (B1JBD9)
- Pseudomonas savastanoi pv. phaseolicola (strain 1448A / Race 6) (Pseudomonas syringae pv. phaseolicola (strain 1448A / Race 6)): cysG (Q48H75)
- Pseudomonas syringae pv. syringae (strain B728a): cysG (Q4ZRL6)
- Pseudomonas syringae pv. tomato (strain ATCC BAA-871 / DC3000): cysG (Q87ZT0)
- Psychrobacter arcticus (strain DSM 17307 / VKM B-2377 / 273-4): cysG (Q4FSU1)
- Psychrobacter cryohalolentis (strain ATCC BAA-1226 / DSM 17306 / VKM B-2378 / K5): cysG (Q1QAX7)
- Psychrobacter sp. (strain PRwf-1): cysG (A5WEG6)
- Psychromonas ingrahamii (strain DSM 17664 / CCUG 51855 / 37): cysG (A1SRP9)
- Ruminiclostridium josui (Clostridium josui): hemD (Q59294)
- Ruthia magnifica subsp. Calyptogena magnifica: cysG (A1AVU5)
- Saccharomyces cerevisiae (strain ATCC 204508 / S288c) (Baker's yeast): MET1 (P36150)
- Saccharophagus degradans (strain 2-40 / ATCC 43961 / DSM 17024): cysG (Q21K21)
- Salmonella agona (strain SL483): cysG (B5F8J0)
- Salmonella arizonae (strain ATCC BAA-731 / CDC346-86 / RSK2980): cysG (A9MME5)
- Salmonella choleraesuis (strain SC-B67): cysG (Q57IZ5)
- Salmonella dublin (strain CT_02021853): cysG (B5FJQ1)
- Salmonella enteritidis PT4 (strain P125109): cysG (B5R2C7)
- Salmonella gallinarum (strain 287/91 / NCTC 13346): cysG (B5R7N6)
- Salmonella heidelberg (strain SL476): cysG (B4TKQ4)
- Salmonella newport (strain SL254): cysG (B4SVI1)
- Salmonella paratyphi A (strain AKU_12601): cysG (B5BH22)
- Salmonella paratyphi A (strain ATCC 9150 / SARB42): cysG (Q5PLV8)
- Salmonella paratyphi B (strain ATCC BAA-1250 / SPB7): cysG (A9MT45)
- Salmonella paratyphi C (strain RKS4594): cysG (C0Q0F3)
- Salmonella schwarzengrund (strain CVM19633): cysG (B4TY38)
- Salmonella typhi: cysG (Q8Z201)
- Salmonella typhimurium (strain LT2 / SGSC1412 / ATCC 700720): cysG (P25924)
- Schizosaccharomyces pombe (strain 972 / ATCC 24843) (Fission yeast): SPCC1739.06c (O74468)
- Serratia proteamaculans (strain 568): cysG1 (A8G9Y3), cysG2 (A8GKQ1)
- Shigella boydii serotype 18 (strain CDC 3083-94 / BS512): cysG (B2U3H4)
- Shigella boydii serotype 4 (strain Sb227): cysG (Q31VS0)
- Shigella dysenteriae serotype 1 (strain Sd197): cysG (Q32AZ8)
- Shigella flexneri: cysG (Q83JB3)
- Shigella flexneri serotype 5b (strain 8401): cysG (Q0SZU8)
- Shigella sonnei (strain Ss046): cysG (Q3YWQ3)
- Sinorhizobium sp: cobA (P21631)
- Sodalis glossinidius (strain morsitans): cysG (Q2NVN0)
- Stutzerimonas stutzeri (strain A1501) (Pseudomonas stutzeri): cysG (A4VLU6)
- Synechococcus elongatus (strain ATCC 33912 / PCC 7942 / FACHB-805) (Anacystis nidulans R2): cobA (P42451)
- Synechocystis sp. (strain ATCC 27184 / PCC 6803 / Kazusa): cobA (Q55749)
- Thioalkalivibrio sulfidiphilus (strain HL-EbGR7): cysG (B8GUD3)
- Thiobacillus denitrificans (strain ATCC 25259 / T1): cysG (Q3SG32)
- Tolumonas auensis (strain DSM 9187 / NBRC 110442 / TA 4): cysG (C4LAG5)
- Vesicomyosocius okutanii subsp. Calyptogena okutanii (strain HA): cysG (A5CXE4)
- Xylella fastidiosa (strain 9a5c): cysG (Q9PF46)
- Xylella fastidiosa (strain M12): cysG (B0U4X0)
- Xylella fastidiosa (strain M23): cysG (B2I985)
- Xylella fastidiosa (strain Temecula1 / ATCC 700964): cysG (Q87AI5)
- Yersinia enterocolitica serotype O:8 / biotype 1B (strain NCTC 13174 / 8081): cysG1 (A1JJS8), cysG2 (A1JSB7)
- Yersinia pestis: cysG (Q74Y23)
- Yersinia pestis (strain Pestoides F): cysG1 (A4TGU8), cysG2 (A4TPZ1)
- Yersinia pestis bv. Antiqua (strain Antiqua): cysG (Q1C2P9)
- Yersinia pestis bv. Antiqua (strain Nepal516): cysG1 (Q1CLS2), cysG2 (Q1CCP6)
- Yersinia pseudotuberculosis serotype I (strain IP32953): cysG1 (Q66EC9), cysG2 (Q664M6)
- Yersinia pseudotuberculosis serotype O:1b (strain IP 31758): cysG1 (A7FLY4), cysG2 (A7FNS9)
- Zymomonas mobilis subsp. mobilis (strain ATCC 31821 / ZM4 / CP4): cysG (Q5NRM4)
